15alpha-Hydroxytestosterone
KEGG compound C14649
Also called: 15alpha,17beta-Dihydroxyandrost-4-en-3-one

[Properties]
* Formula: C19H28O3
* Exact mass: 304.2038
* Mol weight: 304.42

[Cross-references]
* CAS: 2226-70-2
* PubChem: 17395649
* ChEBI: 34161
* J-GLOBAL: J239.115E
